A compound

Properties
Formula: C17H14O3
Exact mass: 266.0943
Mol weight: 266.2913

Name of this compound: Benzarone
KEGG compound C14474
Also called: 2-Ethyl-3-(4-hydroxybenzoyl)benzofuran

Cross-references
CAS: 1477-19-6
PubChem: 17395474
ChEBI: 34559
NIKKAJI: J7.747J
